DAB2 (DAB adaptor protein 2)
Homo sapiens, CollecTRI2

Regulator class: candidate transcription cofactor
Content: signed links from curated resources and from text mining of abstracts (ExTRI2); counts in brackets are statements of an increase or a decrease

Activated targets (16):
- FN1 (fibronectin 1): ExTRI2 (4 up, 0 down); PMID 15894542, 37021069
- ALB (albumin): ExTRI2; PMID 25253241, 22218591
- PIK3C3 (phosphatidylinositol 3-kinase catalytic subunit type 3): ExTRI2; PMID 27398911
- ITGB1 (integrin subunit beta 1): ExTRI2; PMID 22648170
- LDLR (low density lipoprotein receptor): ExTRI2 (5 up, 0 down); PMID 22323290, 17761685, 16870701, 20231386, 27933291
- KDR (kinase insert domain receptor): ExTRI2; PMID 31868265
- PPP2R1A (protein phosphatase 2 scaffold subunit Aalpha): ExTRI2; PMID 29500169
- AXIN1 (axin 1): ExTRI2 (2 up, 1 down); PMID 17922036, 12805222
- TGFB1 (transforming growth factor beta 1): ExTRI2 (2 up, 0 down); PMID 18070591
- CYP11B2 (cytochrome P450 family 11 subfamily B member 2): ExTRI2 (3 up, 0 down); PMID 17303656, 20937967
- RHOA (ras homolog family member A): ExTRI2; PMID 17317100
- VEGFA (vascular endothelial growth factor A): ExTRI2 (2 up, 0 down); PMID 22265793
- ACTA1 (actin alpha 1, skeletal muscle): ExTRI2; PMID 37021069
- FGF2 (fibroblast growth factor 2): ExTRI2; PMID 22265793
- TFRC (transferrin receptor): ExTRI2; PMID 22648170
- LRP2 (LDL receptor related protein 2): ExTRI2 (2 up, 0 down); PMID 36330072, 15134832, 15870384, 27933291

Repressed targets (22):
- TGFB2 (transforming growth factor beta 2): ExTRI2; PMID 21063401
- FOS (Fos proto-oncogene, AP-1 transcription factor subunit): ExTRI2 (0 up, 7 down); PMID 11039902, 19191218, 11359772, 20525238, 11577091
- SOD2 (superoxide dismutase 2): ExTRI2; PMID 22753593
- GC (GC vitamin D binding protein): ExTRI2; PMID 15870384
- HMGCR (3-hydroxy-3-methylglutaryl-CoA reductase): ExTRI2; PMID 27005486
- TNF (tumor necrosis factor): ExTRI2; PMID 30873168
- CFTR (CF transmembrane conductance regulator): ExTRI2 (0 up, 4 down); PMID 20351096, 25879443, 21995445, 23181163
- SELP (selectin P): ExTRI2 (0 up, 2 down); PMID 21539534, 32782308
- MAPK8 (mitogen-activated protein kinase 8): ExTRI2 (0 up, 2 down); PMID 24648493
- IRF3 (interferon regulatory factor 3): ExTRI2; PMID 27748405
- SRC (SRC proto-oncogene, non-receptor tyrosine kinase): ExTRI2; PMID 12473651
- CD40 (CD40 molecule): ExTRI2; PMID 30873168
- IL17A (interleukin 17A): ExTRI2 (1 up, 1 down); PMID 35108421, 30873168
- SDC1 (syndecan 1): ExTRI2; PMID 31868265
- EPHB2 (EPH receptor B2): ExTRI2 (0 up, 2 down); PMID 11371563
- CTNNB1 (catenin beta 1): ExTRI2; PMID 24002585, 21762377
- CP (ceruloplasmin): ExTRI2; PMID 20666606
- CDH1 (cadherin 1): ExTRI2; PMID 28498390, 21725366
- IL6 (interleukin 6): ExTRI2 (0 up, 2 down); PMID 25949867, 30873168
- CCND1 (cyclin D1): ExTRI2; PMID 12805222
- CD86 (CD86 molecule): ExTRI2; PMID 30267088
- EPHB1 (EPH receptor B1): ExTRI2; PMID 17255372

Targets with no sign in the literature, given a positive sign by the database's default rules (6):
- ASNS (asparagine synthetase (glutamine-hydrolyzing)): ExTRI2; PMID 20648627
- GPX2 (glutathione peroxidase 2): ExTRI2; PMID 20648627
- MYO6 (myosin VI): ExTRI2; PMID 11906161
- NPC1L1 (NPC1 like intracellular cholesterol transporter 1): ExTRI2; PMID 25331956
- TP53 (tumor protein p53): ExTRI2; PMID 20648627
- VIM (vimentin): ExTRI2; PMID 28498390
